N,N-Dimethyltryptamine
organism not stated, Comparative Toxicogenomics Database, MeSH D004130

Interactions in context:
- N,N-Dimethyltryptamine binds to and results in increased activity of HTR2A protein (PMID 16342002)
